Coenzyme A biosynthesis in Granulibacter bethesdensis (strain ATCC BAA-1260 / CGDNIH1)

Class: Cofactor biosynthesis

Sub-pathway: CoA from (R)-pantothenate
Step 1 of 5: Type III pantothenate kinase, gene coaX (GbCGDNIH1_1287), UniProt Q0BSL7, EC 2.7.1.33
  (R)-pantothenate + ATP = (R)-4'-phosphopantothenate + ADP + H(+) [RHEA:16373]
  Cofactors: NH4(+), K(+)
  Location: Cytoplasm
  Function: Catalyzes the phosphorylation of pantothenate (Pan), the first step in CoA biosynthesis.
  Evidence for the pathway: by sequence model
